MNXR163410: homomethionine N-monooxygenase

Reaction: CO2 + an omega-(methylsulfanyl)-(E)-alkanal oxime + H2O = H(+) + an L-N,N-dihydroxypolyhomomethionine
Mass and charge balanced.
EC numbers: 1.14.14.42 (homomethionine N-monooxygenase)

The same reaction in each source database:
- KEGG R11649: L-N,N-Dihydroxypolyhomomethionine <=> omega-(Methylthio)-(E)-alkanal oxime + CO2 + H2O
